pulcherriminic acid synthase
Rhea reaction RHEA:35555

Enzyme classification: EC 1.14.15.13, pulcherriminic acid synthase
Equation: cyclo(L-leucyl-L-leucyl) + 6 reduced [2Fe-2S]-[ferredoxin] + 3 O2 + 4 H(+) = pulcherriminic acid + 6 oxidized [2Fe-2S]-[ferredoxin] + 4 H2O
Left side:
- cyclo(L-leucyl-L-leucyl): CHEBI:67269; formula C12H22N2O2, charge 0; SMILES CC(C)C[C@@H]1NC(=O)[C@H](CC(C)C)NC1=O
- 6 x reduced [2Fe-2S]-[ferredoxin]: GENERIC:10001; reactive part [2Fe-2S](1+) (CHEBI:33738)
- 3 x O2 [dioxygen]: CHEBI:15379; formula O2, charge 0; SMILES O=O
- 4 x H(+) [hydron]: CHEBI:15378; formula H, charge 1; SMILES [H+]
Right side:
- pulcherriminic acid [pulcherriminate(2−)]: CHEBI:77663; formula C12H18N2O4, charge -2; SMILES CC(C)Cc1c([O-])[n+]([O-])c(CC(C)C)c([O-])[n+]1[O-]
- 6 x oxidized [2Fe-2S]-[ferredoxin]: GENERIC:10000; reactive part [2Fe-2S](2+) (CHEBI:33737)
- 4 x H2O [water]: CHEBI:15377; formula H2O, charge 0; SMILES O
Reaction SMILES (left to right): CC(C)C[C@@H]1NC(=O)[C@H](CC(C)C)NC1=O.S1[Fe]S[Fe+]1.S1[Fe]S[Fe+]1.S1[Fe]S[Fe+]1.S1[Fe]S[Fe+]1.S1[Fe]S[Fe+]1.S1[Fe]S[Fe+]1.O=O.O=O.O=O.[H+].[H+].[H+].[H+]>>CC(C)CC1=C([O-])[N+]([O-])=C(CC(C)C)C([O-])=[N+]1[O-].S1[Fe+]S[Fe+]1.S1[Fe+]S[Fe+]1.S1[Fe+]S[Fe+]1.S1[Fe+]S[Fe+]1.S1[Fe+]S[Fe+]1.S1[Fe+]S[Fe+]1.[H]O[H].[H]O[H].[H]O[H].[H]O[H]
Status: approved, chemically balanced.
Cross-references: MetaCyc RXN-14312; KEGG R10322

Enzymes curated in Swiss-Prot (1 proteins, 1 organisms):
- Bacillus subtilis (strain 168): cypX, Pulcherriminic acid synthase (O34926; experimental; PMID:20690619)

Literature: PMID:20690619
